Source: MetaCyc pathway diagram

Processes:
1. 2 NADPH + 4-nitrotoluene + 2 H+ => 4-hydroxylaminotoluene + H2O + 2 NADP+
   catalysed by: 4-nitrotoluene nitroreductase
2. 4-hydroxylaminotoluene => 2-amino-5-methylphenol
   catalysed by: 4-hydroxylaminotoluene aminohydroxymutase
3. O2 + 2-amino-5-methylphenol => H+ + (2Z,4E)-2-amino-5-methyl-muconate semialdehyde
   catalysed by: 6-amino-m-cresol 1,6-dioxygenase
4. H2O + NAD+ + (2Z,4E)-2-amino-5-methyl-muconate semialdehyde => (2Z,4E)-2-amino-5-methyl-muconate + NADH + 2 H+
   catalysed by: 2-amino-5-methyl-muconate semialdehyde dehydrogenase
5. H2O + H+ + (2Z,4E)-2-amino-5-methyl-muconate => (E)-5-methyl-2-oxo-3-hex-3-enedioate + ammonium
   catalysed by: 2-aminomuconate deaminase
6. H+ + (E)-5-methyl-2-oxo-3-hex-3-enedioate => CO2 + (4E)-2-oxo-hex-4-enoate
   catalysed by: 5-methyl-2-oxo-3-hexene-1,6-dioate decarboxylase (needs or is activated by Mg2+)
7. (3Z)-4-hydroxy-2-oxohexenoate + A(H2) => (S)-4-hydroxy-2-oxohexanoate + A
8. (4E)-2-oxo-hex-4-enoate + A + H2O => (3Z)-4-hydroxy-2-oxohexenoate + A(H2)
   catalysed by: 2-oxo-4-hexenoate hydratase
9. (S)-4-hydroxy-2-oxohexanoate => pyruvate + 1-propanal
   catalysed by: HsaF; TesG

The pathway described above is: 4-nitrotoluene degradation II

Identifier: PWY-5644
